MNXR166409: tropine acyltransferase

Reaction: CoA + an O-acyltropine = an acyl-CoA + tropine
Not balanced or not checked.
Compounds:
- CoA (MNXM727276; chebi:57287), C21H32N7O16P3S, charge -4, SMILES CC(C)(COP(=O)([O-])OP(=O)([O-])OC[C@H]1O[C@@H](N2C=NC3=C2N=CN=C3N)[C@H](O)[C@@H]1OP(=O)([O-])[O-])[C@@H](O)C(=O)NCCC(=O)NCCS
- an O-acyltropine (MNXM733801; chebi:52656), C9H14NO2*, charge 0, SMILES [*]C(=O)O[C@H]1C[C@H]2CC[C@@H](C1)N2C
- an acyl-CoA (MNXM729257; chebi:58342), C22H31N7O17P3S*, charge -4, SMILES [*]C(=O)SCCNC(=O)CCNC(=O)[C@H](O)C(C)(C)COP(=O)([O-])OP(=O)([O-])OC[C@H]1O[C@@H](N2C=NC3=C2N=CN=C3N)[C@H](O)[C@@H]1OP(=O)([O-])[O-]
- tropine (MNXM733338; chebi:57554), C8H16NO, charge 1, SMILES C[NH+]1[C@@H]2CC[C@H]1C[C@@H](O)C2
EC numbers: 2.3.1.185 (tropine acyltransferase)

The same reaction in each source database:
- Rhea 25516: tropine + an acyl-CoA = an O-acyltropine + CoA + H(+)
